EC 4.1.1.14: valine decarboxylase

Other names: L-valine carboxy-lyase
Class: Lyases (EC 4.-.-.-) > Carbon-carbon lyases (EC 4.1.-.-) > Carboxy-lyases (EC 4.1.1.-)
Reaction catalysed:
- L-valine + H(+) = 2-methylpropan-1-amine + CO2
Rhea reactions: L-valine + H(+) = 2-methylpropan-1-amine + CO2 (RHEA:18989)
Comments:
- Also acts on L-leucine.
